protoporphyrin IX
Homo sapiens, Comparative Toxicogenomics Database, MeSH C028025

Protoporphyrin IX results in decreased expression of protein:
- EGFR, MMP2, NOS3, NR3C1, PLAT (PMID 23624237)

Protoporphyrin IX results in decreased activity of protein:
- CASP3, CASP8 (PMID 16051694)
- HIF1A (PMID 23624237)

Protoporphyrin IX affects the localization of protein:
- EPAS1, HIF1A (PMID 23624237)

Protoporphyrin IX results in decreased expression of mRNA:
- MMP2, SLC2A1 (PMID 23624237)

Protoporphyrin IX results in increased expression of mRNA:
- FOS (PMID 10381381)

Protoporphyrin IX results in increased degradation of protein:
- HIF1A (PMID 23624237)

Interactions in context:
- ATP7B gene mutant form promotes the reaction [Copper results in decreased abundance of protoporphyrin IX] (PMID 19888908)
- ATP7B gene mutant form results in decreased chemical synthesis of protoporphyrin IX (PMID 19888908)
- Polysorbates promotes the reaction [protoporphyrin IX results in increased activity of [GUCY1A1 protein binds to GUCY1B1 protein]] (PMID 22171090)
- protoporphyrin IX results in increased activity of [GUCY1A1 protein binds to GUCY1B1 protein] (PMID 22171090)
- Adenosine Triphosphate inhibits the reaction [protoporphyrin IX results in decreased activity of HIF1A protein] (PMID 23624237)
- HSP90AA1 protein results in decreased susceptibility to protoporphyrin IX (PMID 23624237)
- protoporphyrin IX inhibits the reaction [16-(4-fluorophenoxy)lipoxin A4 inhibits the reaction [TNF results in increased expression of VCAM1 protein]] (PMID 15901601)

Effects on cell and tissue processes:
- protoporphyrin IX results in increased cellular response to UV-A, in Foreskin, Keratinocytes, Cell Line, Transformed (PMID 25431849)
- [protoporphyrin IX results in increased cellular response to UV-A] which results in increased positive regulation of cell death, in Foreskin, Keratinocytes, Cell Line, Transformed (PMID 25431849)
- [Lead affects protoporphyrinogen IX metabolic process] which results in increased abundance of protoporphyrin IX, in Blood (PMID 19938001)
